XPG/RAD2 endonuclease
Organism: Homo sapiens
Source: UniProt family, family

Members (4):
1. ERCC5, EXO1, FEN1, GEN1